# MTA2
Type: protein
Organism: Homo sapiens
Identifier: O94776
Protein name: Metastasis-associated protein MTA2

Curated causal relations that act on it:
TBX5 (T-box transcription factor TBX5) represses the expression of MTA2 by transcriptional regulation (indirect).
  Evidence (PMID 20802524; Homo sapiens): TBX5 suppressed tumor cell proliferation and metastasis through the upregulation of cyclin-dependent kinase inhibitor 2A, metastasis suppressor 1 and downregulation of synuclein gamma and metastasis-associated protein 1 family member 2.